Ritonavir
Sus scrofa, Comparative Toxicogenomics Database, MeSH D019438

Ritonavir results in decreased expression of mRNA:
- NOS3 (PMID 15681703)

Ritonavir results in decreased expression of protein:
- NOS3 (PMID 22037733)

Interactions in context:
- Masoprocol inhibits the reaction [Ritonavir results in decreased expression of NOS3 mRNA] (PMID 22037733)
- Masoprocol inhibits the reaction [Ritonavir results in decreased expression of NOS3 protein] (PMID 22037733)
- Ritonavir results in decreased expression of and results in decreased activity of NOS3 protein (PMID 15681703)
